# Mutation-inactivated CACNA1A to VGCC-Ca2- -apoptotic pathway
KEGG network element N00969, Homo sapiens
Type: Variant

## Definition
Ca2+(extracellular) // CACNA1A* // Ca2+

## Steps
1. The mutant CACNA1A* fails to convert or move Ca2+(extracellular) (Calcium cation) to Ca2+ (Calcium cation).

## Variants
* 773v1 (CACNA1A*)  CACNA1A mutation

## Metabolites
* Calcium cation (C00076)
* Calcium cation (C00076)

## Genes
* CACNA1A; calcium voltage-gated channel subunit alpha1 A (GeneID 773)

## Network maps
* Spinocerebellar ataxia (nt06462)
* Pathways of neurodegeneration (nt06466)

## Pathways
* Spinocerebellar ataxia (hsa05017)

## Diseases
* Spinocerebellar ataxia (SCA) (H00063)

## References
* Pulst SM et al. Spinocerebellar ataxia type 2: polyQ repeat variation in the CACNA1A calcium channel modifies age of onset. Brain 128:2297-303 (2005) doi:10.1093/brain/awh586
* Gomez CM. Polyglutamine aggregates in SCA6 Purkinje cells: a tail of two toxicities. Neurology 56:1618-9 (2001) doi:10.1212/wnl.56.12.1618
* Duenas AM et al. Molecular pathogenesis of spinocerebellar ataxias. Brain 129:1357-70 (2006) doi:10.1093/brain/awl081
* Matsuyama Z et al. Polyglutamine repeats of spinocerebellar ataxia 6 impair the cell-death-preventing effect of CaV2.1 Ca2+ channel--loss-of-function cellular model of SCA6. Neurobiol Dis 17:198-204 (2004) doi:10.1016/j.nbd.2004.07.013
